Organism: Homo sapiens
Type: enzyme
EC: 2.5.1.18
Location: Cytoplasm
General function: Involved in glutathione transferase activity
Specific function: Conjugation of reduced glutathione to a wide number of exogenous and endogenous hydrophobic electrophiles.
Domains: GST_C (PF00043), GST_N (PF02798)

## Reactions
RX+Glutathione = HX+R-S-glutathione (experimental data)
RX+Glutathione = Halide + R-S-Glutathione (experimental data; R03522)
Naphthalene epoxide + Glutathione = (1R)-Hydroxy-(2R)-glutathionyl-1,2-dihydronaphthalene (experimental data; R07002)
(1S,2R)-Naphthalene 1,2-oxide + Glutathione = (1R)-Glutathionyl-(2R)-hydroxy-1,2-dihydronaphthalene (experimental data; R07003)
(1S,2R)-Naphthalene 1,2-oxide + Glutathione = (1S)-Hydroxy-(2S)-glutathionyl-1,2-dihydronaphthalene (experimental data; R07004)
1-Nitronaphthalene-7,8-oxide + Glutathione = 1-Nitro-7-hydroxy-8-glutathionyl-7,8-dihydronaphthalene (experimental data; R07023)
1-Nitronaphthalene-7,8-oxide + Glutathione = 1-Nitro-7-glutathionyl-8-hydroxy-7,8-dihydronaphthalene (experimental data; R07024)
1-Nitronaphthalene-5,6-oxide + Glutathione = 1-Nitro-5-hydroxy-6-glutathionyl-5,6-dihydronaphthalene (experimental data; R07025)
1-Nitronaphthalene-5,6-oxide + Glutathione = 1-Nitro-5-glutathionyl-6-hydroxy-5,6-dihydronaphthalene (experimental data; R07026)
Bromobenzene-3,4-oxide + Glutathione = 3,4-Dihydro-3-hydroxy-4-S-glutathionyl bromobenzene (experimental data; R07069)
Bromobenzene-2,3-oxide + Glutathione = 2,3-Dihydro-2-S-glutathionyl-3-hydroxy bromobenzene (experimental data; R07070)
Benzo[a]pyrene-4,5-oxide + Glutathione = 4,5-Dihydro-4-hydroxy-5-S-glutathionyl-benzo[a]pyrene (experimental data; R07083)
reaction R07084 (experimental data)
2,2-Dichloroacetaldehyde + Glutathione = S-(2,2-Dichloro-1-hydroxy)ethyl glutathione (experimental data; R07091)
reaction R07092 (experimental data)
reaction R07093 (experimental data)
reaction R07094 (experimental data)
reaction R07100 (experimental data)
reaction R07113 (experimental data)
reaction R07116 (experimental data)
reaction R08280 (experimental data)
2,3-Epoxyaflatoxin B1 + Glutathione = Aflatoxin B1exo-8,9-epoxide-GSH (experimental data; R09409)

## Associated metabolites
Glutathione (PMID 17311259, 17624589, 17381051, 17427177, 17372252); Sulfate; Water; Hydrochloric acid; Naphthalene epoxide; (1R)-Hydroxy-(2R)-glutathionyl-1,2-dihydronaphthalene; (1S,2R)-Naphthalene 1,2-oxide; (1R)-Glutathionyl-(2R)-hydroxy-1,2-dihydronaphthalene; (1S)-Hydroxy-(2S)-glutathionyl-1,2-dihydronaphthalene; 1-Nitronaphthalene-7,8-oxide; 1-Nitro-7-hydroxy-8-glutathionyl-7,8-dihydronaphthalene; 1-Nitro-7-glutathionyl-8-hydroxy-7,8-dihydronaphthalene; 1-Nitronaphthalene-5,6-oxide; 1-Nitro-5-hydroxy-6-glutathionyl-5,6-dihydronaphthalene; 1-Nitro-5-glutathionyl-6-hydroxy-5,6-dihydronaphthalene; Bromobenzene-3,4-oxide; 3,4-Dihydro-3-hydroxy-4-S-glutathionyl bromobenzene; Bromobenzene-2,3-oxide; 2,3-Dihydro-2-S-glutathionyl-3-hydroxy bromobenzene; Benzo[a]pyrene-4,5-oxide; 4,5-Dihydro-4-hydroxy-5-S-glutathionyl-benzo[a]pyrene; Benzo[a]pyrene-7,8-diol; 7,8-Dihydro-7-hydroxy-8-S-glutathionyl-benzo[a]pyrene; 2,2-Dichloroacetaldehyde; S-(2,2-Dichloro-1-hydroxy)ethyl glutathione; 1,1-Dichloroethylene epoxide; 2-(S-Glutathionyl)acetyl chloride; Chloroacetyl chloride; S-(2-Chloroacetyl)glutathione; 2-(S-Glutathionyl)acetyl glutathione; Trichloroethylene; S-(1,2-Dichlorovinyl)glutathione; 1,2-Dibromoethane; Hydrogen Ion; Glutathione episulfonium ion; Bromide; 2-Bromoacetaldehyde; S-(Formylmethyl)glutathione; Aldophosphamide; 4-Glutathionyl cyclophosphamide; 2,3-Epoxyaflatoxin B1; Aflatoxin B1exo-8,9-epoxide-GSH

## Pathways
Chemical carcinogenesis - DNA adducts (map05204); Cyclophosphamide Action Pathway (SMP00447); Cyclophosphamide Metabolism Pathway (SMP00604); Drug metabolism - cytochrome P450 (map00982); Glutathione metabolism (map00480); Metabolism of xenobiotics by cytochrome P450 (map00980)

## Gene Ontology
Biological process: xenobiotic catabolic process; glutathione metabolic process; cellular detoxification of nitrogen compound; nitrobenzene metabolic process
Cellular component: cytosol
Function: catalytic activity; transferase activity; transferase activity, transferring alkyl or aryl (other than methyl) groups; glutathione transferase activity
Molecular function: glutathione binding; glutathione transferase activity
Process: metabolic process

## References
PMID 15489334, PMID 11271497, PMID 3419925, PMID 3174634, PMID 8471052, PMID 7822249, PMID 2110160, PMID 3979555, PMID 3864155, PMID 1846734, PMID 1420361, PMID 2362832, PMID 8317488, PMID 9930979

Protein: Glutathione S-transferase Mu 1 (gene GSTM1, UniProt P09488, HMDBP00811, locus 1p13.3); also called GST HB subunit 4, GST class-mu 1, GSTM1-1, GSTM1a-1a, GSTM1b-1b, GTH4